Reaction catalysed:
- (2E,6E,10E)-geranylgeranyl diphosphate = (-)-cyatha-3,12-diene + diphosphate
Rhea reactions: (2E,6E,10E)-geranylgeranyl diphosphate = (-)-cyatha-3,12-diene + diphosphate (RHEA:75147)
Cofactors recorded on its proteins: Mg(2+) (2)
Pathways recorded on its proteins:
- Secondary metabolite biosynthesis (1)

Swiss-Prot proteins (2 in 2 organisms):
- Cyathus africanus (Bird's nest fungus): CyaTC (A0A1V0QSF7)
- Hericium erinaceus (Lion's mane mushroom) (Hydnum erinaceus): eriG (A0A1V0QSF1)

This is EC 4.2.3.206, (-)-cyatha-3,12-diene synthase.
Class: Lyases (EC 4.-.-.-) > Carbon-oxygen lyases (EC 4.2.-.-) > Acting on phosphates (EC 4.2.3.-)
Comments:
- The enzyme, characterized from the fungi Hericium erinaceus and Cyathus africanus, requires Mg(2+) for activity.
